Reaction: NADH + H+ + O2 + Chlorobenzene <-> NAD+ + 3-Chloro-cis-1,2-dihydroxycyclohexa-3,5-diene (SABIO-RK)